Pathway figure: Graphical representation of connections between receptors and pathways implicated in NTS baroreflex modulation by pharmacological studies
Paper: Dynamic transcriptomic response to acute hypertension in the nucleus tractus solitarius. Rishi L. Khan, et al. Am J Physiol Regul Integr Comp Physiol. 2008 Jul;295(1):R15-R27. PMC2494808, Fig. 3
Text mining of the figure suggests these Homo sapiens genes: ADM, GRB2, CDC42, MDM2, TSC2, FRK, BAD, SRF

Caption: Graphical representation of connections between receptors and pathways implicated in NTS baroreflex modulation by pharmacological studies. These pathways are canonical and provide an abstract representation of events downstream from receptors. Although the general structure of each pathway is common to all receptors activating a given canonical pathway, the individual participants and isoforms may vary. Gray-shaded receptors are tachycardic and white receptors are bradycardic. See , columns 3–6 for references.
